SynGO synapse annotation of Chrnb4
GO-CAM causal activity model. Organism: Mus musculus.
Rationale: Literal: "At the cell surface, the immunoreaction product for the four nAChR subunits was found associated with the postsynaptic specializations of several synapses established on the soma and dendrites of the ganglionic neurons. Figures 2C (wild-type) and 2D (mdx) show two postsynaptic apparatus immunopositive for the alpha7 and beta2 subunits, respectively." Note: - With "the four nAChR subunits" the authors mean alpha3, alpha7, beta2 and beta4. - Images of immuno-EM data for alpha3 and beta4 is not included in the paper figures (data not shown). Experimental description: "Wild-type and mdx mice were anaesthetized with ether and killed by decapitation..."
Gene products: Chrnb4

Annotated activities:
1. activity of Chrnb4 [electron microscopy, immunodetection assay: PMID 12079404]
   occurs in: postsynaptic specialization membrane (part of cholinergic synapse (part of superior cervical ganglion)) [PMID 12079404]